GSK3A: pathway-derived functional interactions
Reactome functional interaction network. Organism: Homo sapiens.

- GSK3A acts on [activation] FOXM1.
- GSK3A acts on [catalysis] GYS1, GYS2.
- GSK3A inhibits (-) [inhibition, same complex, shared input] APC, CTNNB1.
- GSK3A inhibits (-) and is acted on by [activation, inhibition] CSNK1A1, CSNK1D, CSNK1E.
- GSK3A is acted on by [activation] CSNK1G1, PPP2R5A.
- GSK3A is acted on by [catalysis] PRKACA, PRKACB, PRKACG.
- GSK3A is acted on by [expression control] ESR1, ETS1, SIX5, ZEB1.
- GSK3A is functionally linked, without direction, to [activation, catalysis, inhibition] AKT1.
- GSK3A is functionally linked, without direction, to [same complex, same reaction, shared input] AXIN1.
- GSK3A is functionally linked, without direction, to [same complex, shared input] DVL1, DVL2, DVL3, FZD5, LRP6, WNT3A.
- GSK3A is functionally linked, without direction, to [same complex] AXIN2.
- GSK3A is inhibited by (-) [inhibition, shared input] GSK3B.
- GSK3A is inhibited by (-) [inhibition] AKT3.